Automatic matches of the figure's words to Homo sapiens gene names (unchecked): FADD, BAX, APAF1, BID, DIABLO, XIAP, DAPK2

Caption: DAPK2 is a novel modulator of TRAIL-induced apoptosis. Death receptor ligation by TRAIL primarily activates the extrinsic apoptotic pathway. TRAIL binding induces DISC formation. Activation of the initiator caspases-8/10 leads to proteolytic cleavage and activation of downstream effector caspases such as caspase-3, which eventually culminates in apoptosis. TRAIL can also activate the intrinsic apoptotic pathway via BID. This involves depolarisation of the mitochondrial membrane potential via BAK and BAX, followed by cytochrome c release and downstream activation of caspase-9. Resistance mechanisms can occur at many different stages of the cascade. c-FLIP can inhibit the activation of initiator caspases within the extrinsic pathway, XIAP can block the action of effector caspases and antiapoptotic members of the BCL-2 family, such as BCL-XL and BCL-2, which are known inhibitors of the intrinsic apoptosis pathway. Depletion of DAPK2 triggers the activation of NF-κB and leads to NF-κB-mediated induction of DR5 mRNA and to an increase in DR5 protein levels. The increase in the number of DR5 molecules presumably overcomes the inhibition threshold and lead to the resensitisation of cancer cells to TRAIL-induced apoptosis
Paper: DAPK2 is a novel modulator of TRAIL-induced apoptosis. C R Schlegel, et al. Cell Death Differ. 2014 Nov;21(11):1780-1791. PMC4211376, F7
Pathway figure: DAPK2 is a novel modulator of TRAIL-induced apoptosis
